Pathway: protein lipoylation via endogenous pathway
Organism: Ehrlichia ruminantium (strain Gardel)

Class: Protein modification

Sub-pathway: protein N(6)-(lipoyl)lysine from octanoyl-[acyl-carrier-protein]
Step 1 of 2: Octanoyltransferase, gene lipB (ERGA_CDS_06580), UniProt Q5FFZ7, EC 2.3.1.181
  octanoyl-[ACP] + L-lysyl-[protein] = N(6)-octanoyl-L-lysyl-[protein] + holo-[ACP] + H(+) [RHEA:17665]
  Location: Cytoplasm
  Function: Catalyzes the transfer of endogenously produced octanoic acid from octanoyl-acyl-carrier-protein onto the lipoyl domains of lipoate-dependent enzymes. Lipoyl-ACP can also act as a substrate although octanoyl-ACP is likely to be the physiological substrate.
  Evidence for the pathway: by sequence model
Step 2 of 2: Lipoyl synthase, gene lipA (ERGA_CDS_05440), UniProt Q5FFK4, EC 2.8.1.8
  [[Fe-S] cluster scaffold protein carrying a second [4Fe-4S](2+) cluster] + N(6)-octanoyl-L-lysyl-[protein] + 2 oxidized [2Fe-2S]-[ferredoxin] + 2 S-adenosyl-L-methionine + 4 H(+) = [[Fe-S] cluster scaffold protein] + N(6)-[(R)-dihydrolipoyl]-L-lysyl-[protein] + 4 Fe(3+) + 2 hydrogen sulfide + 2 5'-deoxyadenosine + 2 L-methionine + 2 reduced [2Fe-2S]-[ferredoxin] [RHEA:16585]
  Cofactors: [4Fe-4S] cluster
  Location: Cytoplasm
  Function: Catalyzes the radical-mediated insertion of two sulfur atoms into the C-6 and C-8 positions of the octanoyl moiety bound to the lipoyl domains of lipoate-dependent enzymes, thereby converting the octanoylated domains into lipoylated derivatives.
  Evidence for the pathway: by sequence model
